Organism: Mus musculus
Source: miRTarBase
Content: experimentally tested microRNA to target interactions; genes are those of the organism named

Weak evidence from HITS-CLIP聽, PMID 24038734 (1):
Dis3

microRNA: hsa-miR-6749-3p
